# Cyclin K-CDK12 complex
Organism: Homo sapiens
Complex Portal accession: CPX-241
Also called: Cdk12/CycK
Assembly: Heterodimer

Cyclin-dependent protein kinase complex involved in regulation of different transcription phases. Phosphorylates the C-terminal domain (CTD) of RNA polymerase II (RNAP II). Preferentially phosphorylates 'Ser-5' in CTD repeats that are already phosphorylated at 'Ser-7', but can also phosphorylate 'Ser-2'. Target of various anti-cancer drugs.

Properties: CDKs have a two-lobed structure. The amino-terminal lobe contains beta-sheets, the carboxy-terminal lobe is rich in alpha-helices, and the active site is sandwiched in-between. In the cyclin-free, monomeric form the CDK catalytic cleft is closed by a region known as the T-loop, preventing enzymatic activity. Cyclin binding leads to a conformational change, enabling activation of catalytic activity. Buried molecular surface area = 2294 A.The orientation of the cyclin with respect to the kinase differs by about 25 degrees compared to the cell cycle associated Cyclin-Cdk complexes.

Gene Ontology: cyclin K-CDK12 complex (GO:0002944); cyclin-dependent protein serine/threonine kinase activity (GO:0004693); positive regulation of transcription elongation by RNA polymerase II (GO:0032968); ATP binding (GO:0005524); RNA polymerase II CTD heptapeptide repeat kinase activity (GO:0008353)

Components:
- CCNK (Cyclin-K, UniProt O75909), 1 copy
- CDK12 (Cyclin-dependent kinase 12, UniProt Q9NYV4), 1 copy

Disease: Gastric carcinoma [EFO:0000178]
EC: 2.7.11.23, 2.7.11.22
Rhea reactions: RHEA:17989, RHEA:46608, RHEA:10216
Reactome: R-HSA-6797095
PDB structures: 8p81, 6b3e, 5acb, 7nxk, 6ckx, 4nst, 4un0
ChEMBL targets: CHEMBL4106169
Evidence: physical interaction evidence used in manual assertion (ECO:0000353); wwpdb:4cxa